A lipid-related gene of Homo sapiens (LIPID MAPS Proteome Database).

EC Number: 3.1.1.4
Summary: This gene encodes a secreted member of the phospholipase A2 family, and is found in a cluster of related family members on chromosome 1. Phospholipase A2 family members hydrolyze the sn-2 fatty acid ester bond of glycerophospholipids to produce lysophospholipids and free fatty acid. This gene may be involved in inflammation and immune response, and in weight loss associated with chronic obstructive pulmonary disease. Alternative splicing results in multiple transcript variants encoding different isoforms. [provided by RefSeq, Nov 2012]
Biophysicochemical Properties: pH dependence: Optimally active at neutral to alkaline pHs with 2 mM Ca(2+).;
Catalytic Activity: Phosphatidylcholine + H(2)O = 1- acylglycerophosphocholine + a carboxylate. {ECO
Cofactor: Name=Ca(2+); Xref=ChEBI
Function: PA2 catalyzes the calcium-dependent hydrolysis of the 2- acyl groups in 3-sn-phosphoglycerides. L-alpha-1-palmitoyl-2- linoleoyl phosphatidylethanolamine is more efficiently hydrolyzed than the other phospholipids examined.
Similarity: Belongs to the phospholipase A2 family.
Subcellular Location: Secreted .
Tissue Specificity: Broadly expressed.
KEGG pathways: Fat digestion and absorption; Pancreatic secretion; Ras signaling pathway; Vascular smooth muscle contraction
GO function: calcium ion binding (IEA); phospholipase A2 activity (TAS)
GO process: glycerophospholipid biosynthetic process (TAS); inflammatory response (TAS); lipid catabolic process (IEA); phosphatidic acid biosynthetic process (TAS); phosphatidylcholine acyl-chain remodeling (TAS); phosphatidylethanolamine acyl-chain remodeling (TAS); phosphatidylglycerol acyl-chain remodeling (TAS); phosphatidylinositol acyl-chain remodeling (TAS); phosphatidylserine acyl-chain remodeling (TAS); phospholipid metabolic process (TAS); small molecule metabolic process (TAS)
GO component: extracellular region (TAS)
Domains: Phospholipase A2; Phospholipase A2 domain; Phospholipase A2, active site

Together, these records describe PLA2G2D, phospholipase A2, group IID (Homo sapiens).